Equation: malonyl-[ACP] + acetyl-CoA + H(+) = 3-oxobutanoyl-[ACP] + CO2 + CoA
Participants:
- malonyl-[ACP]: GENERIC:9623; reactive part O-(S-malonylpantetheine-4'-phosphoryl)-L-serine residue (CHEBI:78449)
- acetyl-CoA [acetyl-CoA(4−)]: CHEBI:57288; formula C23H34N7O17P3S, charge -4; SMILES CC(=O)SCCNC(=O)CCNC(=O)[C@H](O)C(C)(C)COP(=O)([O-])OP(=O)([O-])OC[C@H]1O[C@@H](n2cnc3c(N)ncnc32)[C@H](O)[C@@H]1OP(=O)([O-])[O-]
- H(+) [hydron]: CHEBI:15378; formula H, charge 1; SMILES [H+]
- 3-oxobutanoyl-[ACP]: GENERIC:9625; reactive part O-(S-3-oxobutanoylpantetheine-4'-phosphoryl)-L-serine residue (CHEBI:78450)
- CO2 [carbon dioxide]: CHEBI:16526; formula CO2, charge 0; SMILES O=C=O
- CoA [coenzyme A(4−)]: CHEBI:57287; formula C21H32N7O16P3S, charge -4; SMILES CC(C)(COP(=O)([O-])OP(=O)([O-])OC[C@H]1O[C@@H](n2cnc3c(N)ncnc32)[C@H](O)[C@@H]1OP(=O)([O-])[O-])[C@@H](O)C(=O)NCCC(=O)NCCS
Reaction SMILES (left to right): *N[C@@H](COP(=O)([O-])OCC(C)(C)[C@@H](O)C(=O)NCCC(=O)NCCSC(=O)CC(=O)[O-])C(*)=O.CC(=O)SCCNC(=O)CCNC(=O)[C@H](O)C(C)(C)COP(=O)([O-])OP(=O)([O-])OC[C@H]1O[C@@H](N2C=NC3=C2N=CN=C3N)[C@H](O)[C@@H]1OP(=O)([O-])[O-].[H+]>>*N[C@@H](COP(=O)([O-])OCC(C)(C)[C@@H](O)C(=O)NCCC(=O)NCCSC(=O)CC(C)=O)C(*)=O.O=C=O.CC(C)(COP(=O)([O-])OP(=O)([O-])OC[C@H]1O[C@@H](N2C=NC3=C2N=CN=C3N)[C@H](O)[C@@H]1OP(=O)([O-])[O-])[C@@H](O)C(=O)NCCC(=O)NCCS
Status: approved, chemically balanced.

Enzymes curated in Swiss-Prot (409 proteins, 390 organisms):
- Bacillus subtilis (strain 168): fabHB (O07600; physiological direction left-to-right; experimental; PMID:10629181); fabHA (O34746; physiological direction left-to-right; experimental; PMID:10629181)
- Cutibacterium acnes (Propionibacterium acnes): fabH (P0DW99; physiological direction left-to-right; experimental; PMID:30587339)
- Escherichia coli (strain K12): fabH (P0A6R0; physiological direction left-to-right; experimental; PMID:10629181, PMID:7592873, PMID:8631920, PMID:8910376)
- Listeria monocytogenes serotype 1/2a (strain 10403S): fabH (C0LNR0; physiological direction left-to-right; experimental; PMID:19863661)
- Pseudomonas aeruginosa (strain ATCC 15692 / DSM 22644 / CIP 104116 / JCM 14847 / LMG 12228 / 1C / PRS 101 / PAO1): fabY (Q9HU15; experimental; PMID:22753059); fabH (Q9HYR2; by sequence model)
- Streptococcus pneumoniae serotype 4 (strain ATCC BAA-334 / TIGR4): fabH (P0A3C5; physiological direction left-to-right; experimental; PMID:11375394)
- Streptomyces coelicolor (strain ATCC BAA-471 / A3(2) / M145): redP (O54151; physiological direction left-to-right; experimental; PMID:22136753); fabH1 (P72392; physiological direction left-to-right; experimental; PMID:22136753); fabH4 (Q9Z4Y5; by sequence model); fabH2 (Q9ZBV4; experimental; PMID:39913464)
- Streptomyces glaucescens: fabH (Q54206; physiological direction left-to-right; experimental; PMID:9721286)
- Streptomyces lividans: fabH (Q9F6D4; physiological direction left-to-right; experimental; PMID:11732905)
- Xanthomonas campestris pv. campestris (strain 8004): fabH (Q4URQ0; physiological direction left-to-right; experimental; PMID:27595587)
- Acaryochloris marina (strain MBIC 11017): fabH (B0CE67; by sequence model)
- Acholeplasma laidlawii (strain PG-8A): fabH (A9NFF0; by sequence model)
- Acidiphilium cryptum (strain JF-5): fabH (A5FV65; by sequence model)
- Acidovorax ebreus (strain TPSY) (Diaphorobacter sp. (strain TPSY)): fabH (B9MDQ9; by sequence model)
- Acidovorax sp. (strain JS42): fabH (A1WAX8; by sequence model)
- Actinobacillus pleuropneumoniae serotype 5b (strain L20): fabH (A3N232; by sequence model)
- Actinobacillus succinogenes (strain ATCC 55618 / DSM 22257 / CCUG 43843 / 130Z): fabH (A6VQV2; by sequence model)
- Agrobacterium fabrum (strain C58 / ATCC 33970) (Agrobacterium tumefaciens (strain C58)): fabH (Q8UG62; by sequence model)
- Albidiferax ferrireducens (strain ATCC BAA-621 / DSM 15236 / T118) (Rhodoferax ferrireducens): fabH (Q21XP4; by sequence model)
- Aliarcobacter butzleri (strain RM4018) (Arcobacter butzleri): fabH (A8ERJ6; by sequence model)
- Aliivibrio fischeri (strain ATCC 700601 / ES114) (Vibrio fischeri): fabH (Q5E409; by sequence model)
- Alkalilimnicola ehrlichii (strain ATCC BAA-1101 / DSM 17681 / MLHE-1): fabH (Q0A8R5; by sequence model)
- Anaplasma marginale (strain St. Maries): fabH (Q5PA98; by sequence model)
- Aquifex aeolicus (strain VF5): fabH (O67185; by sequence model)
- Arabidopsis thaliana (Mouse-ear cress): At1g62640 (P49243)
- Aromatoleum aromaticum (strain DSM 19018 / LMG 30748 / EbN1) (Azoarcus sp. (strain EbN1)): fabH (Q5P0D6; by sequence model)
- Azoarcus olearius: fabH (A1K5Y5; by sequence model)
- Azobacteroides pseudotrichonymphae genomovar. CFP2: fabH (B6YS41; by sequence model)
- Bacillus anthracis: fabH2 (Q81JF6; by sequence model); fabH1 (Q81JG0; by sequence model)
- Bacillus cereus (strain ATCC 14579 / DSM 31 / CCUG 7414 / JCM 2152 / NBRC 15305 / NCIMB 9373 / NCTC 2599 / NRRL B-3711): fabH2 (Q81F42; by sequence model); fabH1 (Q81GM0; by sequence model)
- Bacillus pumilus (strain SAFR-032): fabH (A8FBX4; by sequence model)
- Bacteroides thetaiotaomicron (strain ATCC 29148 / DSM 2079 / JCM 5827 / CCUG 10774 / NCTC 10582 / VPI-5482 / E50): fabH2 (Q8A137; by sequence model); fabH1 (Q8ABI8; by sequence model)
- Bartonella bacilliformis (strain ATCC 35685 / KC583 / Herrer 020/F12,63): fabH (A1USI9; by sequence model)
- Bartonella henselae (strain ATCC 49882 / DSM 28221 / CCUG 30454 / Houston 1) (Rochalimaea henselae): fabH (Q6G3K4; by sequence model)
- Bartonella quintana (strain Toulouse) (Rochalimaea quintana): fabH (Q6G000; by sequence model)
- Bartonella tribocorum (strain DSM 28219 / CCUG 45778 / CIP 105476 / IBS 506): fabH (A9IVB4; by sequence model)
- Baumannia cicadellinicola subsp. Homalodisca coagulata: fabH (Q1LT37; by sequence model)
- Blochmanniella floridana: fabH (Q7VR18; by sequence model)
- Blochmanniella pennsylvanica (strain BPEN): fabH (Q492Q4; by sequence model)
- Bordetella avium (strain 197N): fabH (Q2KUK5; by sequence model)
- Bordetella bronchiseptica (strain ATCC BAA-588 / NCTC 13252 / RB50) (Alcaligenes bronchisepticus): fabH (Q7WD20; by sequence model)
- Bordetella parapertussis (strain 12822 / ATCC BAA-587 / NCTC 13253): fabH (Q7W5I4; by sequence model)
- Bordetella pertussis (strain Tohama I / ATCC BAA-589 / NCTC 13251): fabH (Q7VW29; by sequence model)
- Bordetella petrii (strain ATCC BAA-461 / DSM 12804 / CCUG 43448 / CIP 107267 / Se-1111R): fabH (A9IIH4; by sequence model)
- Bradyrhizobium diazoefficiens (strain JCM 10833 / BCRC 13528 / IAM 13628 / NBRC 14792 / USDA 110): fabH (Q89K89; by sequence model)
- Bradyrhizobium sp. (strain BTAi1 / ATCC BAA-1182): fabH (A5EKG5; by sequence model)
- Bradyrhizobium sp. (strain ORS 278): fabH (A4YW84; by sequence model)
- Brucella abortus (strain 2308): fabH (Q2YNB9; by sequence model)
- Brucella abortus (strain S19): fabH (B2S524; by sequence model)
- Brucella abortus biovar 1 (strain 9-941): fabH (Q57DX4; by sequence model)
- Brucella anthropi (strain ATCC 49188 / DSM 6882 / CCUG 24695 / JCM 21032 / LMG 3331 / NBRC 15819 / NCTC 12168 / Alc 37) (Ochrobactrum anthropi): fabH (A6X1X8; by sequence model)
- Brucella canis (strain ATCC 23365 / NCTC 10854 / RM-666): fabH (A9MAF6; by sequence model)
- Brucella melitensis biotype 1 (strain ATCC 23456 / CCUG 17765 / NCTC 10094 / 16M): fabH (Q8YGH9; by sequence model)
- Brucella melitensis biotype 2 (strain ATCC 23457): fabH (C0RIB3; by sequence model)
- Brucella ovis (strain ATCC 25840 / 63/290 / NCTC 10512): fabH (A5VPV8; by sequence model)
- Brucella suis (strain ATCC 23445 / NCTC 10510): fabH (B0CLA2; by sequence model)
- Brucella suis biovar 1 (strain 1330): fabH (Q8G1E0; by sequence model)
- Burkholderia cenocepacia (strain HI2424): fabH (A0K5U6; by sequence model)
- Burkholderia lata (strain ATCC 17760 / DSM 23089 / LMG 22485 / NCIMB 9086 / R18194 / 383): fabH (Q39I86; by sequence model)
- Burkholderia mallei (strain ATCC 23344): fabH (Q62LU2; by sequence model)
- Burkholderia mallei (strain NCTC 10229): fabH (A2S9Y2; by sequence model)
- Burkholderia mallei (strain NCTC 10247): fabH (A3MM55; by sequence model)
- Burkholderia mallei (strain SAVP1): fabH (A1V6D0; by sequence model)
- Burkholderia orbicola (strain AU 1054): fabH (Q1BXV4; by sequence model)
- Burkholderia orbicola (strain MC0-3): fabH (B1JYA0; by sequence model)
- Burkholderia pseudomallei (strain 1106a): fabH (A3NXM9; by sequence model)
- Burkholderia pseudomallei (strain 1710b): fabH (Q3JQ65; by sequence model)
- Burkholderia pseudomallei (strain 668): fabH (A3NBU2; by sequence model)
- Burkholderia pseudomallei (strain K96243): fabH (Q63S83; by sequence model)
- Burkholderia thailandensis (strain ATCC 700388 / DSM 13276 / CCUG 48851 / CIP 106301 / E264): fabH (Q2SXU7; by sequence model)
- Burkholderia vietnamiensis (strain G4 / LMG 22486) (Burkholderia cepacia (strain R1808)): fabH (A4JCP8; by sequence model)
- Caldanaerobacter subterraneus subsp. tengcongensis (strain DSM 15242 / JCM 11007 / NBRC 100824 / MB4) (Thermoanaerobacter tengcongensis): fabH (Q8R9V7; by sequence model)
- Caldicellulosiruptor saccharolyticus (strain ATCC 43494 / DSM 8903 / Tp8T 6331): fabH (A4XJW0; by sequence model)
- Campylobacter concisus (strain 13826): fabH (A7ZC01; by sequence model)
- Campylobacter curvus (strain 525.92): fabH (A7H054; by sequence model)
- Campylobacter fetus subsp. fetus (strain 82-40): fabH (A0RMK8; by sequence model)
- Campylobacter hominis (strain ATCC BAA-381 / DSM 21671 / CCUG 45161 / LMG 19568 / NCTC 13146 / CH001A): fabH (A7I3D6; by sequence model)
- Campylobacter jejuni (strain RM1221): fabH (Q5HWE3; by sequence model)
- Campylobacter jejuni subsp. doylei (strain ATCC BAA-1458 / RM4099 / 269.97): fabH (A7H541; by sequence model)
- Campylobacter jejuni subsp. jejuni serotype O:2 (strain ATCC 700819 / NCTC 11168): fabH (Q9PIH1; by sequence model); Cj1303 (Q9PMZ6)
- Campylobacter jejuni subsp. jejuni serotype O:23/36 (strain 81-176): fabH (A1VY47; by sequence model)
- Campylobacter jejuni subsp. jejuni serotype O:6 (strain 81116 / NCTC 11828): fabH (A8FKB7; by sequence model)
- Caulobacter vibrioides (strain ATCC 19089 / CIP 103742 / CB 15) (Caulobacter crescentus): fabH (Q9A8I4; by sequence model)
- Cereibacter sphaeroides (strain ATCC 17023 / DSM 158 / JCM 6121 / CCUG 31486 / LMG 2827 / NBRC 12203 / NCIMB 8253 / ATH 2.4.1.) (Rhodobacter sphaeroides): fabH (Q3J365; by sequence model)
- Cereibacter sphaeroides (strain ATCC 17025 / ATH 2.4.3) (Rhodobacter sphaeroides): fabH (A4WTT9; by sequence model)
- Cereibacter sphaeroides (strain ATCC 17029 / ATH 2.4.9) (Rhodobacter sphaeroides): fabH (A3PJ64; by sequence model)
- Chelativorans sp. (strain BNC1): fabH (Q11J83; by sequence model)
- Chlamydia caviae (strain ATCC VR-813 / DSM 19441 / 03DC25 / GPIC) (Chlamydophila caviae): fabH (Q820E6; by sequence model)
- Chlamydia muridarum (strain MoPn / Nigg): fabH (Q9PKF5; by sequence model)
- Chlamydia pneumoniae (Chlamydophila pneumoniae): fabH (Q9Z8P0; by sequence model)
- Chlamydia trachomatis serovar A (strain ATCC VR-571B / DSM 19440 / HAR-13): fabH (Q3KMC3; by sequence model)
- Chlamydia trachomatis serovar D (strain ATCC VR-885 / DSM 19411 / UW-3/Cx): fabH (O84242; by sequence model)
- Chlorobaculum tepidum (strain ATCC 49652 / DSM 12025 / NBRC 103806 / TLS) (Chlorobium tepidum): fabH (Q8KAP2; by sequence model)
- Chlorobium chlorochromatii (strain CaD3): fabH (Q3AQ09; by sequence model)
- Chlorobium luteolum (strain DSM 273 / BCRC 81028 / 2530) (Pelodictyon luteolum): fabH (Q3B6K8; by sequence model)
- Chlorobium phaeobacteroides (strain DSM 266 / SMG 266 / 2430): fabH (A1BJA1; by sequence model)
- Chlorobium phaeovibrioides (strain DSM 265 / 1930) (Prosthecochloris vibrioformis (strain DSM 265)): fabH (A4SCL4; by sequence model)
- Chromobacterium violaceum (strain ATCC 12472 / DSM 30191 / JCM 1249 / CCUG 213 / NBRC 12614 / NCIMB 9131 / NCTC 9757 / MK): fabH (Q7NSK7; by sequence model)
- Citrobacter koseri (strain ATCC BAA-895 / CDC 4225-83 / SGSC4696): fabH (A8AHY1; by sequence model)
- Clostridioides difficile (strain 630) (Peptoclostridium difficile): fabH (Q18B40; by sequence model)
- Clostridium acetobutylicum (strain ATCC 824 / DSM 792 / JCM 1419 / IAM 19013 / LMG 5710 / NBRC 13948 / NRRL B-527 / VKM B-1787 / 2291 / W): fabH (Q97DA2; by sequence model)
- Clostridium beijerinckii (strain ATCC 51743 / NCIMB 8052) (Clostridium acetobutylicum): fabH (A6LSC2; by sequence model)
- Clostridium botulinum (strain 657 / Type Ba4): fabH (C3KWF7; by sequence model)
- Clostridium botulinum (strain ATCC 19397 / Type A): fabH (A7FPM6; by sequence model)
- Clostridium botulinum (strain Hall / ATCC 3502 / NCTC 13319 / Type A): fabH (A5I7X8; by sequence model)
- Clostridium botulinum (strain Kyoto / Type A2): fabH (C1FNK7; by sequence model)
- Clostridium botulinum (strain Langeland / NCTC 10281 / Type F): fabH (A7GJJ9; by sequence model)
- Clostridium botulinum (strain Loch Maree / Type A3): fabH (B1KU74; by sequence model)
- Clostridium botulinum (strain Okra / Type B1): fabH (B1IHN1; by sequence model)
- Clostridium kluyveri (strain ATCC 8527 / DSM 555 / NBRC 12016 / NCIMB 10680 / K1): fabH (A5N4E1; by sequence model)
- Clostridium kluyveri (strain NBRC 12016): fabH (B9DY04; by sequence model)
- Clostridium novyi (strain NT): fabH (A0PXB6; by sequence model)
- Clostridium perfringens (strain 13 / Type A): fabH (Q8XLH3; by sequence model)
- Clostridium perfringens (strain ATCC 13124 / DSM 756 / JCM 1290 / NCIMB 6125 / NCTC 8237 / Type A): fabH (Q0TRH0; by sequence model)
- Clostridium perfringens (strain SM101 / Type A): fabH (Q0STU9; by sequence model)
- Clostridium tetani (strain Massachusetts / E88): fabH (Q899P3; by sequence model)
- Coxiella burnetii (strain CbuG_Q212) (Coxiella burnetii (strain Q212)): fabH (B6J1I6; by sequence model)
- Coxiella burnetii (strain CbuK_Q154) (Coxiella burnetii (strain Q154)): fabH (B6J8E5; by sequence model)
- Coxiella burnetii (strain Dugway 5J108-111): fabH (A9KEA1; by sequence model)
- Coxiella burnetii (strain RSA 331 / Henzerling II): fabH (A9NBY3; by sequence model)
- Coxiella burnetii (strain RSA 493 / Nine Mile phase I): fabH (Q820X0; by sequence model)
- Cronobacter sakazakii (strain ATCC BAA-894) (Enterobacter sakazakii): fabH (A7MFQ4; by sequence model)
- Cuphea wrightii (Wright's waxweed): KAS3A (P49244); KAS3B (P49245)
- Cupriavidus necator (strain ATCC 17699 / DSM 428 / KCTC 22496 / NCIMB 10442 / H16 / Stanier 337) (Ralstonia eutropha): fabH (Q0K8L9; by sequence model)
- Cupriavidus pinatubonensis (strain JMP 134 / LMG 1197) (Cupriavidus necator (strain JMP 134)): fabH (Q46Z05; by sequence model)
- Cupriavidus taiwanensis (strain DSM 17343 / BCRC 17206 / CCUG 44338 / CIP 107171 / LMG 19424 / R1) (Ralstonia taiwanensis (strain LMG 19424)): fabH (B3R213; by sequence model)
- Deinococcus deserti (strain DSM 17065 / CIP 109153 / LMG 22923 / VCD115): fabH (C1D0N4; by sequence model)
- Deinococcus geothermalis (strain DSM 11300 / CIP 105573 / AG-3a): fabH (Q1J198; by sequence model)
- Deinococcus radiodurans (strain ATCC 13939 / DSM 20539 / JCM 16871 / CCUG 27074 / LMG 4051 / NBRC 15346 / NCIMB 9279 / VKM B-1422 / R1): fabH2 (Q9RT22; by sequence model); fabH1 (Q9RT23; by sequence model)
- Delftia acidovorans (strain DSM 14801 / SPH-1): fabH (A9BNK6; by sequence model)
- Desulfitobacterium hafniense (strain DSM 10664 / DCB-2): fabH (B8FRS6; by sequence model)
- Desulfitobacterium hafniense (strain Y51): fabH (Q24U40; by sequence model)
- Desulfotalea psychrophila (strain LSv54 / DSM 12343): fabH (Q6AJF8; by sequence model)
- Dichelobacter nodosus (strain VCS1703A): fabH (A5EXD7; by sequence model)
- Dinoroseobacter shibae (strain DSM 16493 / NCIMB 14021 / DFL 12): fabH (A8LLT4; by sequence model)
- Ehrlichia canis (strain Jake): fabH (Q3YRP7; by sequence model)
- Ehrlichia chaffeensis (strain ATCC CRL-10679 / Arkansas): fabH (Q2GH17; by sequence model)
- Ehrlichia ruminantium (strain Gardel): fabH (Q5FFP2; by sequence model)
- Ehrlichia ruminantium (strain Welgevonden): fabH (Q5HAV9; by sequence model)
- Ehrlichia sennetsu (strain ATCC VR-367 / Miyayama) (Neorickettsia sennetsu): fabH (Q2GDD8; by sequence model)
- Enterobacter sp. (strain 638): fabH (A4W9A5; by sequence model)
- Enterococcus faecalis (strain ATCC 700802 / V583): fabH (Q820T1; by sequence model)
- Erythrobacter litoralis (strain HTCC2594): fabH (Q2N925; by sequence model)
- Escherichia coli (strain ATCC 8739 / DSM 1576 / NBRC 3972 / NCIMB 8545 / WDCM 00012 / Crooks): fabH (B1IUH4; by sequence model)
- Escherichia coli (strain UTI89 / UPEC): fabH (Q1RD66; by sequence model)
- Escherichia coli O139:H28 (strain E24377A / ETEC): fabH (A7ZKJ4; by sequence model)
- Escherichia coli O157:H7: fabH (P0A6R2; by sequence model)
- Escherichia coli O1:K1 / APEC: fabH (A1A9Y5; by sequence model)
- Escherichia coli O6:H1 (strain CFT073 / ATCC 700928 / UPEC): fabH (P0A6R1; by sequence model)
- Escherichia coli O6:K15:H31 (strain 536 / UPEC): fabH (Q0TIY3; by sequence model)
- Escherichia coli O9:H4 (strain HS): fabH (A7ZZ48; by sequence model)
- Fusobacterium nucleatum subsp. nucleatum (strain ATCC 25586 / DSM 15643 / BCRC 10681 / CIP 101130 / JCM 8532 / KCTC 2640 / LMG 13131 / VPI 4355): fabH (Q8RGX7; by sequence model)
- Geobacillus kaustophilus (strain HTA426): fabH (Q5L1U1; by sequence model)
- Gillisella ampelina (strain ATCC BAA-846 / DSM 112012 / S4) (Agrobacterium vitis): fabH (B9JV87; by sequence model)
- Gloeobacter violaceus (strain ATCC 29082 / PCC 7421): fabH (Q7NF35; by sequence model)
- Gracilaria tenuistipitata var. liui (Red alga): fabH (Q6B945; by sequence model)
- Granulibacter bethesdensis (strain ATCC BAA-1260 / CGDNIH1): fabH (Q0BTE0; by sequence model)
- Haemophilus ducreyi (strain 35000HP / ATCC 700724): fabH (Q7U337; by sequence model)
- Haemophilus influenzae (strain 86-028NP): fabH (Q4QP30; by sequence model)
- Haemophilus influenzae (strain ATCC 51907 / DSM 11121 / KW20 / Rd): fabH (P43711; by sequence model)
- Haemophilus influenzae (strain PittGG): fabH (A5UFW1; by sequence model)
- Halalkalibacterium halodurans (strain ATCC BAA-125 / DSM 18197 / FERM 7344 / JCM 9153 / C-125) (Bacillus halodurans): fabH1 (Q9K8W9; by sequence model); fabH2 (Q9KET5; by sequence model)
- Helicobacter acinonychis (strain Sheeba): fabH (Q17YQ2; by sequence model)
- Helicobacter hepaticus (strain ATCC 51449 / 3B1): fabH (P59813; by sequence model)
- Helicobacter pylori (strain ATCC 700392 / 26695) (Campylobacter pylori): fabH (O24994; by sequence model)
- Helicobacter pylori (strain DSM 105292 / G27): fabH (B5Z9X2; by sequence model)
- Helicobacter pylori (strain HPAG1): fabH (Q1CUV9; by sequence model)
- Helicobacter pylori (strain J99 / ATCC 700824) (Campylobacter pylori J99): fabH (Q9ZMN0; by sequence model)
- Helicobacter pylori (strain P12): fabH (B6JKD5; by sequence model)
- Helicobacter pylori (strain Shi470): fabH (B2US32; by sequence model)
- Herminiimonas arsenicoxydans: fabH (A4G6T2; by sequence model)
- Histophilus somni (strain 129Pt) (Haemophilus somnus): fabH (Q0I0V6; by sequence model)
- Histophilus somni (strain 2336) (Haemophilus somnus): fabH (B0UUZ0; by sequence model)
- Hyphomonas neptunium (strain ATCC 15444): fabH (Q0C312; by sequence model)
- Jannaschia sp. (strain CCS1): fabH (Q28RG1; by sequence model)
- Janthinobacterium sp. (strain Marseille) (Minibacterium massiliensis): fabH (A6SXP9; by sequence model)
- Klebsiella pneumoniae subsp. pneumoniae (strain ATCC 700721 / MGH 78578): fabH (A6T7F1; by sequence model)
- Kocuria rhizophila (strain ATCC 9341 / DSM 348 / NBRC 103217 / DC2201): fabH (B2GFZ7; by sequence model)
- Koribacter versatilis (strain Ellin345): fabH (Q1IQ32; by sequence model)
- Lactiplantibacillus plantarum (strain ATCC BAA-793 / NCIMB 8826 / WCFS1) (Lactobacillus plantarum): fabH2 (Q88WG8; by sequence model); fabH1 (Q88YZ4; by sequence model)
- Lactobacillus delbrueckii subsp. bulgaricus (strain ATCC 11842 / DSM 20081 / BCRC 10696 / JCM 1002 / NBRC 13953 / NCIMB 11778 / NCTC 12712 / WDCM 00102 / Lb 14): fabH (Q1GAG1; by sequence model)
- Lactobacillus delbrueckii subsp. bulgaricus (strain ATCC BAA-365 / Lb-18): fabH (Q04AU8; by sequence model)
- Lactobacillus helveticus (strain DPC 4571): fabH (A8YXS0; by sequence model)
- Lactococcus lactis subsp. cremoris (strain MG1363): fabH (A2RM32; by sequence model)
- Lactococcus lactis subsp. cremoris (strain SK11): fabH (Q030J8; by sequence model)
- Lactococcus lactis subsp. lactis (strain IL1403) (Streptococcus lactis): fabH (Q9CHG0; by sequence model)
- Laribacter hongkongensis (strain HLHK9): fabH (C1DCE8; by sequence model)
- Latilactobacillus sakei subsp. sakei (strain 23K) (Lactobacillus sakei subsp. sakei): fabH (Q38XG4; by sequence model)
- Levilactobacillus brevis (strain ATCC 367 / BCRC 12310 / CIP 105137 / JCM 1170 / LMG 11437 / NCIMB 947 / NCTC 947) (Lactobacillus brevis): fabH (Q03RV2; by sequence model)

Enzyme classification: EC 2.3.1.180, beta-ketoacyl-[acyl-carrier-protein] synthase III
Gene Ontology function: GO:0033818 beta-ketoacyl-acyl-carrier-protein synthase III activity
Cross-references: EcoCyc 2.3.1.180-RXN; MetaCyc 2.3.1.180-RXN; KEGG R10707
Rhea entry RHEA:12080. (part 1 of 2)
